MNXR123852: RXNQT-4343.c

Reaction: a reduced two electron carrier + O2 + gluconapin = xi-progoitrin + Acceptor + H2O
Not balanced or not checked.
Compounds:
- a reduced two electron carrier (MNXM36; metacycM:Donor-H2), H4*, charge 0, SMILES [H][*]([H])([H])[H]
- O2 (MNXM735438; chebi:15379), O2, charge 0, SMILES O=O
- gluconapin (MNXM740886; chebi:5411), C11H18NO9S2, charge -1, SMILES C=CCC/C(=N/OS(=O)(=O)[O-])S[C@@H]1O[C@H](CO)[C@@H](O)[C@H](O)[C@H]1O
- xi-progoitrin (MNXM736912; metacycM:CPDQT-421), C11H18NO10S2, charge -1, SMILES C=CC(O)C/C(=N/OS(=O)(=O)[O-])S[C@@H]1O[C@H](CO)[C@@H](O)[C@H](O)[C@H]1O
- Acceptor (MNXM8975; keggC:C00028)
- H2O (WATER; mnx:WATER), H2O, charge 0, SMILES [H]O[H]

The same reaction in each source database:
- MetaCyc RXNQT-4343: gluconapin + dioxygen + a reduced two electron carrier => xi-progoitrin + H2O + an oxidized electron carrier
- ModelSEED rxn27067 (RXNQT-4343.c): O2 + Gluconapin + Donor-H2 = H2O + Acceptor + 2-hydroxy-3-butenylglucosinolate
